TREX1: pathway-derived functional interactions
Reactome functional interaction network. Organism: Homo sapiens.

- TREX1 inhibits (-) [inhibition] IRF3, TBK1.
- TREX1 inhibits (-) and is acted on by [activation, inhibition] DDX41, IFI16, MRE11, PRKDC, STING1, XRCC5, XRCC6.
- TREX1 is acted on by [expression control] RAD21, SPI1.
- TREX1 is functionally linked, without direction, to [same reaction] NLRC3.